Porphobilinogen deaminase (HEM3, YDL205C, UniProt P28789); also called PBG, Hydroxymethylbilane synthase, HMBS, Pre-uroporphyrinogen synthase

Organism: Saccharomyces cerevisiae S288C
EC: 2.5.1.61
General function: Involved in hydroxymethylbilane synthase activity
Specific function: Tetrapolymerization of the monopyrrole PBG into the hydroxymethylbilane pre-uroporphyrinogen in several discrete steps

Pathways
Porphyrin and chlorophyll metabolism (ec00860)

Reactions
Porphobilinogen + water => Ammonium + Hydroxymethylbilane

Metabolites
Ammonia; Hydroxymethylbilane; Porphobilinogen; Ammonium; water

Gene Ontology
Function: catalytic activity; transferase activity; transferase activity, transferring alkyl or aryl (other than methyl) groups; hydroxymethylbilane synthase activity
Process: peptidyl-pyrromethane cofactor linkage; metabolic process; macromolecule metabolic process; macromolecule modification; protein modification process; biosynthetic process; cellular biosynthetic process; heterocycle biosynthetic process; tetrapyrrole biosynthetic process; post-translational protein modification; protein-cofactor linkage

References
PMID 1508149, PMID 9169867, PMID 15905473, PMID 14562106